TRS130 (SGD:S000004831)
Organism: Saccharomyces cerevisiae S288C
Type: Gene Ontology causal activity model

Annotated activities:
- TRS130 acts in early endosome to Golgi transport [mutant phenotype: PMID 16314430]
- TRS130 acts in cytoplasm to vacuole targeting by the Cvt pathway [mutant phenotype: PMID 23078654]
- TRS130 acts in intra-Golgi vesicle-mediated transport [mutant phenotype: PMID 11239471]
- TRS130 acts in macroautophagy [mutant phenotype: PMID 23078654]
Other statements:
- TRS130 (contributes to guanyl-nucleotide exchange factor activity (input YPT31)) [physical interaction: PMID 17041589]
- TRS130 (contributes to guanyl-nucleotide exchange factor activity) [genetic interaction: PMID 17041589]
- TRS130 (located in early endosome) [direct assay: PMID 16314430]
- TRS130 (located in trans-Golgi network) [direct assay: PMID 16314430]
- TRS130 (part of TRAPPII protein complex) [direct assay: PMID 11239471]